LPS lipid A biosynthesis in Pseudomonas aeruginosa (strain ATCC 15692 / DSM 22644 / CIP 104116 / JCM 14847 / LMG 12228 / 1C / PRS 101 / PAO1)

Class: Bacterial outer membrane biogenesis

Member: Bifunctional protein GlmU, gene glmU (PA5552), UniProt Q9HT22, EC 2.7.7.23, 2.3.1.157
  alpha-D-glucosamine 1-phosphate + acetyl-CoA = N-acetyl-alpha-D-glucosamine 1-phosphate + CoA + H(+) [RHEA:13725]
  N-acetyl-alpha-D-glucosamine 1-phosphate + UTP + H(+) = UDP-N-acetyl-alpha-D-glucosamine + diphosphate [RHEA:13509]
  Cofactors: Mg(2+)
  Location: Cytoplasm
  Evidence for the pathway: by sequence model
Member: Lipid-A-disaccharide synthase, gene lpxB (PA3643), UniProt Q9HXY8, EC 2.4.1.182
  a lipid X + a UDP-2-N,3-O-bis[(3R)-3-hydroxyacyl]-alpha-D-glucosamine = a lipid A disaccharide + UDP + H(+) [RHEA:67828]
Member: UDP-3-O-acylglucosamine N-acyltransferase, gene lpxD (PA3646), UniProt Q9HXY6, EC 2.3.1.191
  a UDP-3-O-[(3R)-3-hydroxyacyl]-alpha-D-glucosamine + a (3R)-hydroxyacyl-[ACP] = a UDP-2-N,3-O-bis[(3R)-3-hydroxyacyl]-alpha-D-glucosamine + holo-[ACP] + H(+) [RHEA:53836]
  Function: Catalyzes the N-acylation of UDP-3-O-acylglucosamine using 3-hydroxyacyl-ACP as the acyl donor. Is involved in the biosynthesis of lipid A, a phosphorylated glycolipid that anchors the lipopolysaccharide to the outer membrane of the cell.
  Evidence for the pathway: by sequence model
